Pathway figure: ART inhibits hepatocellular carcinoma cells
Paper: Inhibition of hepatocellular carcinoma progression by artesunate via modulation of the TLR4/MyD88/NF-κB signaling pathway. Yongchao Wu, et al. J Gastrointest Oncol. 2025 Apr 27;16(2). PMC12078810, F7
Text mining of the figure suggests these Homo sapiens genes: MYD88, TRAF6, TLR4

Caption: Mechanism by which ART inhibits hepatocellular carcinoma cells. LPS could activate the TLR4/MyD88/NF-κB signaling pathway in hepatocellular carcinoma. ART could inhibit the TLR4/MyD88/NF-κB signaling pathway, thereby inhibiting proliferation, invasion, and migration and inducing apoptosis in hepatocellular carcinoma cells. ART, artesunate; LPS, lipopolysaccharide; MyD88, myeloid differentiation primary response 88; NF, nuclear factor; TLR4, Toll-like receptor 4; TRAF6, tumor necrosis factor receptor-associated factor 6
